Pathway figure: Canonical Wnt/Beta-Catenin signaling pathway
Paper: Nuclear β-catenin: molecular regulation, challenges and therapeutic opportunities. Beiyu Xie, et al. Cell Commun Signal. 2026;24(NA). PMC12825228, F1
Automatic matches of the figure's words to Homo sapiens gene names (unchecked): RNF43, ZNRF3, CTNNB1, APC

Caption: The canonical Wnt/β-Catenin signaling pathway. In the absence of Wnt ligands, β-catenin is recruited to a multiprotein destruction complex comprising AXIN, APC, CK1, and GSK-3β, where it undergoes phosphorylation-mediated proteasomal degradation. In Wnt-ON states, the engagement of Wnt ligands with Frizzled receptors activates Dvl protein, which antagonizes GSK-3β activity and destabilizes the destruction complex. Therefore, accumulated cytosolic β-catenin translocases to the nucleus, forming a transcriptional complex with TCF/LEF, and initiating the expression of Wnt-responsive genes
